LDC1267
Type: synthetic organic

Targets:
AXL receptor tyrosine kinase [AXL] (inhibitor, inhibition; pIC50 7.5; human; PMID 24553136)
MER proto-oncogene, tyrosine kinase [MERTK] (inhibitor, inhibition; pIC50 8.3; human; PMID 24553136)
TYRO3 protein tyrosine kinase [TYRO3] (inhibitor, inhibition; pIC50 8.1; human; PMID 24553136)